Regulon: PflR regulon
Organism: Shewanella sp W3-18-1
Source: RegPrecise 3
Regulator type: Transcription factor
Regulation mode: activator (repressor)
Size: 3 genes in 3 operons
Method: comparative genomics reconstruction; positions are relative to the first gene's start codon
Biological process: Formate metabolism
Effector: Formate
Regulator family: LysR
Regulator locus tag: Sputw3181_1634
Regulog: PflR - Shewanellaceae

Regulated operons:
Operon pflR
  Site: TATCAATAAAATTGATA at -58 (score 5.9)
  pflR (Sputw3181_1634): Predicted transcriptional regulator for formate metabolism, LysR family
Operon focA
  Site: TATCAGGGTTATTGATG at -163 (score 5.1)
  focA (Sputw3181_1633): Formate efflux transporter (TC 2.A.44 family)
Operon pflX
  Site: TTTCAGATTTATTGATA at -262 (score 5.1)
  pflX (Sputw3181_1632): hypothetical protein
